penicillin breakdown in Escherichia coli O111:H- str. 11128
Subsystem of iECO111_1330, a genome-scale metabolic model of Escherichia coli O111:H- str. 11128. It holds 3 reactions and 5 genes.

1. Penicillin transport via outer membrane porin (PENGt1)
   Penicillin G [extracellular space] <-> Penicillin G [periplasm]
   Genes: phoE [ECO111_0303] or ompF [ECO111_0997] or ompN [ECO111_1769] or ompC [ECO111_2952]

2. Penicillin Amidase (PENAM), EC 3.5.1.11
   H2O + Penicillin G <-> 6 Aminopenicillanic acid + Phenylacetic acid  (periplasm)
   Genes: pac

3. 6 aminopenicillanic acid transport via outer membrane porin (6APAt1)
   6 Aminopenicillanic acid [extracellular space] <-> 6 Aminopenicillanic acid [periplasm]
   Genes: phoE [ECO111_0303] or ompF [ECO111_0997] or ompN [ECO111_1769] or ompC [ECO111_2952]

Genes: phoE, ompF, ompN, ompC, pac